A biochemical reaction

Equation
Aliphatic amide <=> Nitrile + H2O

Compounds
H2O (C00001, H2O)
Nitrile (C00726, CNR)
Aliphatic amide (C02244)

Name of this reaction: aliphatic amide hydro-lyase
KEGG reaction R02826

Enzymes
nitrile hydratase (EC 4.2.1.84)

Comment
general reaction (see R04020, R05379 and R07854)

Cross-references
RHEA: 12676
